Organism: Homo sapiens

Regulation collected from pathway and interaction resources:
ADIPOQ (Adiponectin) activates [this gene product] [CellCall, CellChatDB, CellTalkDB, EMBRACE, Fantom5, HPMR, HPRD, Ramilowski2015, SIGNOR, Wang, connectomeDB2020, iTALK; PMID 12802330, 12802337, 21284979, 16622416]
ATF3 (Cyclic AMP-dependent transcription factor ATF-3) represses transcription of [this gene product] [ExTRI, TRRUST, DoRothEA confidence D; PMID 20423458, 20696134]
FOXO1 (Forkhead box protein O1) induces transcription of [this gene product] [ExTRI, NTNU.Curated; PMID 20125105, 21194380]
NR3C1 (Glucocorticoid receptor) induces transcription of [this gene product] [ExTRI, GEREDB, NTNU.Curated; PMID 16609881]
PPARG (Peroxisome proliferator-activated receptor gamma) induces transcription of [this gene product] [ARACNe-GTEx, ExTRI, NTNU.Curated, RegNetwork, TRED, DoRothEA confidence D; PMID 16609881]

Intercellular roles and location: cell surface, extracellular, intracellular, plasma membrane, plasma membrane transmembrane, receptor, transmembrane

Target: ADIPOR2
Identifier: Q86V24
Protein name: Adiponectin receptor protein 2